Regulon: Purine regulon
Species: Petrotoga mobilis SJ95
Database: RegPrecise 3
Biological process: Purine metabolism
Effector: Adenine; Guanine
Regulator family: RF00167
Regulog: Purine - Thermotogales
Regulator type: RNA regulatory element
Size: 6 genes in 1 operons
Method: comparative genomics reconstruction; positions are relative to the first gene's start codon

Regulated operons:
- purE-purC-purS-purQ-purL-purF. Element: ATAAAGAAAAAACCT... at -182 (score 87.2). Genes: purE (Pmob_1955): Phosphoribosylaminoimidazole carboxylase catalytic subunit (EC 4.1.1.21); purC (Pmob_1956): Phosphoribosylaminoimidazole-succinocarboxamide synthase (EC 6.3.2.6); purS (Pmob_1957): Phosphoribosylformylglycinamidine synthase, PurS subunit (EC 6.3.5.3); purQ (Pmob_1958): Phosphoribosylformylglycinamidine synthase, glutamine amidotransferase subunit (EC 6.3.5.3); purL (Pmob_1959): Phosphoribosylformylglycinamidine synthase, synthetase subunit (EC 6.3.5.3); purF (Pmob_1960): Amidophosphoribosyltransferase (EC 2.4.2.14).
